MNXR107133: hexadecanoate:hydrogen-peroxide oxidoreductase

Reaction: hexadecanoate + H(+) + 2 H2O2 = CO2 + pentadecanal + 3 H2O
Mass and charge balanced.
Compounds:
- hexadecanoate (MNXM108; chebi:7896), C16H31O2, charge -1, SMILES CCCCCCCCCCCCCCCC(=O)[O-]
- H(+) (MNXM1; mnx:PROTON), H, charge 1, SMILES [H+]
- H2O2 (MNXM732620; chebi:16240), H2O2, charge 0, SMILES [H]OO[H]
- CO2 (MNXM13; chebi:16526), CO2, charge 0, SMILES O=C=O
- pentadecanal (MNXM4079; chebi:17302), C15H30O, charge 0, SMILES CCCCCCCCCCCCCCC=O
- H2O (WATER; mnx:WATER), H2O, charge 0, SMILES [H]O[H]
EC numbers: 1.11.1.3 (fatty-acid peroxidase)

The same reaction in each source database:
- KEGG R01703 (hexadecanoate:hydrogen-peroxide oxidoreductase): Hexadecanoic acid + 2 Hydrogen peroxide <=> Pentadecanal + CO2 + 3 H2O
- MetaCyc FATTY-ACID-PEROXIDASE-RXN: palmitate + 2 hydrogen peroxide + H+ => pentadecanal + CO2 + 3 H2O
- Rhea 23960: hexadecanoate + 2 H2O2 + H(+) = pentadecanal + CO2 + 3 H2O
- ModelSEED rxn01246 (Hexadecanoate:hydrogen-peroxide oxidoreductase; R01703; fatty-acid peroxidase; hexadecanoate:hydrogen-peroxide oxidoreductase; long chain fatty acid peroxidase): 2 H2O2 + H+ + Palmitate = 3 H2O + CO2 + Pentadecanal
